EC 3.4.11.7: glutamyl aminopeptidase (BRENDA) (part 4 of 5)
Reaction: release of N-terminal glutamate (and to a lesser extent aspartate) from a peptide

Ogawa, Y.; Murayama, N.; Fujita, Y.; Yanoshita, R. Characterization and cDNA cloning of aminopeptidase A from the venom of Gloydius blomhoffi brevicaudus (2007), Toxicon, 49, 1172-1181.
Organisms: Bothrops jararaca, Crotalus atrox, Gloydius blomhoffii, Gloydius brevicaudus, Protobothrops flavoviridis
Substrates and products: Glu-4-methylcoumaryl-7-amide + H2O -> Glu + 7-amino-4-methylcoumarin [Crotalus atrox]; Glu-7-amido-4-methylcoumarin + H2O -> Glu + 7-amino-4-methylcoumarin [Gloydius brevicaudus]
Activators (+): Ba2+ [Gloydius brevicaudus]; BaCl2 (319% residual activity at a concentration of 1 mM) [Gloydius brevicaudus]; Ca2+ [Gloydius brevicaudus]; CaCl2 (473% residual activity at a concentration of 1 mM) [Gloydius brevicaudus]; Mn2+ [Gloydius brevicaudus]; MnCl2 (181% residual activity at a concentration of 1 mM) [Gloydius brevicaudus]
Inhibitors (-): 1,10-phenanthroline (0% residual activity at a concentration of 1 mM) [Gloydius brevicaudus]; amastin (3% residual activity at a concentration of 0.001 mM) [Gloydius brevicaudus]; bestatin (38% residual activity at a concentration of 0.03 mM) [Gloydius brevicaudus]; EDTA (7% residual activity at a concentration of 5 mM) [Gloydius brevicaudus]; Zn2+ [Gloydius brevicaudus]; ZnCl2 (0% residual activity at a concentration of 1 mM) [Gloydius brevicaudus]
Specific activity: 0.000003 µmol/min/mg (substrate Glu-4-methyl-coumaryl-7-amide) [Crotalus atrox]; 0.0000071 µmol/min/mg (substrate Glu-4-methyl-coumaryl-7-amide) [Protobothrops flavoviridis, Gloydius blomhoffii]; 0.0000138 µmol/min/mg (substrate Glu-4-methyl-coumaryl-7-amide) [Bothrops jararaca]; 0.000014 µmol/min/mg (substrate Glu-4-methyl-coumaryl-7-amide) [Gloydius brevicaudus]
pH optimum: 7.4 (activity assay) [Protobothrops flavoviridis, Crotalus atrox, Bothrops jararaca, Gloydius blomhoffii, Gloydius brevicaudus]
Temperature optimum: 37 °C (activity assay) [Protobothrops flavoviridis, Crotalus atrox, Bothrops jararaca, Gloydius blomhoffii, Gloydius brevicaudus]
Purification: Gloydius blomhoffi brevicaudus venom is centrifuged and the resulting supernatant is subjected to gel-filtration on a Sephacryl S-300 column [Gloydius brevicaudus]
Names used: aminopeptidase A [Protobothrops flavoviridis, Crotalus atrox, Bothrops jararaca, Gloydius blomhoffii, Gloydius brevicaudus]

Claperon, C.; Rozenfeld, R.; Iturrioz, X.; Inguimbert, N.; Okada, M.; Roques, B.; Maigret, B.; Llorens-Cortes, C. Asp218 participates with Asp213 to bind a Ca2+ atom into the S1 subsite of aminopeptidase A: a key element for substrate specificity (2008), Biochem. J., 416, 37-46.
Organisms: Mus musculus
Protein: Enpep (P16406)
Substrates and products: angiotensin II + H2O -> aspartic acid + angiotensin III; L-Glu-p-nitroanilide + H2O -> L-Glu + p-nitroaniline
Metals and ions: Ca2+ (each APA monomer contains one Ca2+ atom, Ca2+ (from 0 to 4 mM) increases the activity of the wild type enzyme); Zn2+ (contains zinc)
Inhibitors (-): glutamate phosphonate (specific aminopeptidase A inhibitor); N-(2-aminoethyl)-4-methyl-5-sulfanyl-pentanamide
Ki: 0.00007 mM for N-(2-aminoethyl)-4-methyl-5-sulfanyl-pentanamide (wild type enzyme, in 50 mM Tris/HCl buffer (pH 7.4), 4 mM Ca2+, at 37°C)
KM: 0.152 mM for L-Glu-p-nitroanilide (wild type enzyme, in absence of Ca2+, in 50 mM Tris/HCl buffer (pH 7.4), at 37°C); 1.475 mM for L-Glu-p-nitroanilide (wild type enzyme, in absence of Ca2+, in 50 mM Tris/HCl buffer (pH 7.4), at 37°C)
kcat: 295 s-1 for L-Glu-p-nitroanilide (wild type enzyme, in absence of Ca2+, in 50 mM Tris/HCl buffer (pH 7.4), at 37°C); 720 s-1 for L-Glu-p-nitroanilide (wild type enzyme, in absence of Ca2+, in 50 mM Tris/HCl buffer (pH 7.4), at 37°C)
Localisation: membrane
Variants: substitution mutations at Asp218 and Asp213 maintain the ability of APA to be activated by Ca2+ and induce a decrease of the inhibitory potencies of inhibitors homologous with acidic residues
Molecular weight: 140000 Da (minor immature form, SDS-PAGE); 160000 Da (major mature form, SDS-PAGE)
Cloning: expressed in CHO-K1 cells
Purification: Talon Co2+ column chromatography
Names used: aminopeptidase A; APA

Wu, Y.; Xiao, J.; Wu, L.; Tian, W.; Liu, L. Expression of glutamyl aminopeptidase by osteogenic induction in rat bone marrow stromal cells (2008), Cell Biol. Int., 32, 748-753.
Organisms: Rattus norvegicus
Substrates and products: angiotensin II + H2O -> L-Asp + angiotensin III; cholecystokinin-8 + H2O -> L-Asp + YMGWMDF-NH2
Metals and ions: Zn2+ (zinc metallopeptidase)
Source tissue: bone marrow stromal cell (GluAP is upregulated in osteogenic differentiated BMSC cells in vitro)
Subunits: homodimer (x-ray crystallography)
Molecular weight: 130000 Da (SDS-PAGE)
Names used: ENPEP; GluAP

Ishii, M.; Hattori, A.; Numaguchi, Y.; Tsujimoto, M.; Ishiura, S.; Kobayashi, H.; Murohara, T.; Wright, J.W.; Mizutani, S. The effect of recombinant aminopeptidase A on hypertension in spontaneously hypertensive rats: its effect in comparison with candesartan (2008), Horm. Metab. Res., 40, 887-891.
Organisms: Homo sapiens
Substrates and products: angiotensin II + H2O -> aspartic acid + angiotensin III; L-Glu-7-amido-4-methylcoumarin + H2O -> L-Glu + 7-amino-4-methylcoumarin
Localisation: soluble (recombinant enzyme)
Variants: E360Q (inactive)
Cloning: expressed in Sf9 cells
Purification: DEAE Toyopearl column chromatography
Names used: aminopeptidase A; APA

Claperon, C.; Banegas-Font, I.; Iturrioz, X.; Rozenfeld, R.; Maigret, B.; Llorens-Cortes, C. Identification of threonine 348 as a residue involved in aminopeptidase A substrate specificity (2009), J. Biol. Chem., 284, 10618-10626.
Organisms: Mus musculus
Protein: Enpep (P16406)
Substrates and products: angiotensin II + H2O -> aspartic acid + angiotensin III; L-Glu-2-naphthylamide + H2O -> L-Glu + 2-naphthylamine
Metals and ions: Ca2+ (the presence of 4 mM Ca2+ enhances the enzymatic activity of wild type enzyme by a factor of 8); Zn2+ (dependent on)
Inhibitors (-): glutamate phosphonate; glutamate thiol; lysine thiol; methionine thiol
Ki: 0.0001 mM for lysine thiol (mutant enzyme T348S, in 50 mM Tris-HCl buffer, pH 7.4, in the absence of Ca2+); 0.00019 mM for methionine thiol (mutant enzyme T348S, in 50 mM Tris-HCl buffer, pH 7.4, in the absence of Ca2+); 0.00022 mM for lysine thiol (wild type enzyme, in 50 mM Tris-HCl buffer, pH 7.4, in the absence of Ca2+); 0.00026 mM for methionine thiol (mutant enzyme T348D, in 50 mM Tris-HCl buffer, pH 7.4, in the absence of Ca2+); 0.00026 mM for lysine thiol (mutant enzyme T348Y, in 50 mM Tris-HCl buffer, pH 7.4, in the absence of Ca2+); 0.00029 mM for methionine thiol (mutant enzyme T348Y, in 50 mM Tris-HCl buffer, pH 7.4, in the absence of Ca2+); 0.00038 mM for glutamate thiol (mutant enzyme T348S, in 50 mM Tris-HCl buffer, pH 7.4, in the presence of 4 mM Ca2+); 0.00058 mM for methionine thiol (wild type enzyme, in 50 mM Tris-HCl buffer, pH 7.4, in the absence of Ca2+); 0.00085 mM for glutamate thiol (mutant enzyme T348Y, in 50 mM Tris-HCl buffer, pH 7.4, in the presence of 4 mM Ca2+); 0.0009 mM for lysine thiol (mutant enzyme T348D, in 50 mM Tris-HCl buffer, pH 7.4, in the absence of Ca2+); 0.00103 mM for glutamate thiol (mutant enzyme T348D, in 50 mM Tris-HCl buffer, pH 7.4, in the presence of 4 mM Ca2+); 0.0011 mM for glutamate thiol (wild type enzyme, in 50 mM Tris-HCl buffer, pH 7.4, in the absence of Ca2+); 0.00194 mM for glutamate thiol (mutant enzyme T348S, in 50 mM Tris-HCl buffer, pH 7.4, in the absence of Ca2+); 0.00197 mM for glutamate thiol (mutant enzyme T348D, in 50 mM Tris-HCl buffer, pH 7.4, in the absence of Ca2+); 0.002 mM for glutamate thiol (wild type enzyme, in 50 mM Tris-HCl buffer, pH 7.4, in the presence of 4 mM Ca2+); 0.00206 mM for glutamate thiol (mutant enzyme T348Y, in 50 mM Tris-HCl buffer, pH 7.4, in the absence of Ca2+); 0.00275 mM for lysine thiol (mutant enzyme T348S, in 50 mM Tris-HCl buffer, pH 7.4, in the presence of 4 mM Ca2+); 0.00298 mM for lysine thiol (wild type enzyme, in 50 mM Tris-HCl buffer, pH 7.4, in the presence of 4 mM Ca2+); 0.00307 mM for methionine thiol (mutant enzyme T348Y, in 50 mM Tris-HCl buffer, pH 7.4, in the presence of 4 mM Ca2+); 0.0036 mM for lysine thiol (mutant enzyme T348Y, in 50 mM Tris-HCl buffer, pH 7.4, in the presence of 4 mM Ca2+); 0.00394 mM for lysine thiol (mutant enzyme T348D, in 50 mM Tris-HCl buffer, pH 7.4, in the presence of 4 mM Ca2+); 0.00403 mM for methionine thiol (mutant enzyme T348S, in 50 mM Tris-HCl buffer, pH 7.4, in the presence of 4 mM Ca2+); 0.00667 mM for methionine thiol (mutant enzyme T348D, in 50 mM Tris-HCl buffer, pH 7.4, in the presence of 4 mM Ca2+); 0.0084 mM for methionine thiol (wild type enzyme, in 50 mM Tris-HCl buffer, pH 7.4, in the presence of 4 mM Ca2+)
KM: 0.159 mM for L-Glu-2-naphthylamide (recombinant mutant enzyme T348S, in 50 mM Tris-HCl buffer, pH 7.4, in the presence of 4 mM Ca2+); 0.198 mM for L-Glu-2-naphthylamide (recombinant wild type enzyme, in 50 mM Tris-HCl buffer, pH 7.4, in the presence of 4 mM Ca2+); 0.258 mM for L-Glu-2-naphthylamide (recombinant mutant enzyme T348D, in 50 mM Tris-HCl buffer, pH 7.4, in the presence of 4 mM Ca2+); 0.282 mM for L-Glu-2-naphthylamide (recombinant mutant enzyme T348Y, in 50 mM Tris-HCl buffer, pH 7.4, in the presence of 4 mM Ca2+); 1.136 mM for L-Glu-2-naphthylamide (recombinant mutant enzyme T348D, in 50 mM Tris-HCl buffer, pH 7.4, in the absence of Ca2+); 1.481 mM for L-Glu-2-naphthylamide (recombinant wild type enzyme, in 50 mM Tris-HCl buffer, pH 7.4, in the absence of Ca2+); 1.919 mM for L-Glu-2-naphthylamide (recombinant mutant enzyme T348Y, in 50 mM Tris-HCl buffer, pH 7.4, in the absence of Ca2+); 2.034 mM for L-Glu-2-naphthylamide (recombinant mutant enzyme T348S, in 50 mM Tris-HCl buffer, pH 7.4, in the absence of Ca2+)
kcat: 2-8 s-1 for L-Glu-2-naphthylamide (recombinant mutant enzyme T348Y, in 50 mM Tris-HCl buffer, pH 7.4, in the absence of Ca2+); 40 s-1 for L-Glu-2-naphthylamide (recombinant mutant enzyme T348D, in 50 mM Tris-HCl buffer, pH 7.4, in the presence of 4 mM Ca2+); 92 s-1 for L-Glu-2-naphthylamide (recombinant mutant enzyme T348D, in 50 mM Tris-HCl buffer, pH 7.4, in the absence of Ca2+); 167 s-1 for L-Glu-2-naphthylamide (recombinant mutant enzyme T348Y, in 50 mM Tris-HCl buffer, pH 7.4, in the presence of 4 mM Ca2+); 256 s-1 for L-Glu-2-naphthylamide (recombinant wild type enzyme, in 50 mM Tris-HCl buffer, pH 7.4, in the presence of 4 mM Ca2+); 292 s-1 for L-Glu-2-naphthylamide (recombinant wild type enzyme, in 50 mM Tris-HCl buffer, pH 7.4, in the absence of Ca2+); 575 s-1 for L-Glu-2-naphthylamide (recombinant mutant enzyme T348S, in 50 mM Tris-HCl buffer, pH 7.4, in the presence of 4 mM Ca2+); 640 s-1 for L-Glu-2-naphthylamide (recombinant mutant enzyme T348S, in 50 mM Tris-HCl buffer, pH 7.4, in the absence of Ca2+)
Specific activity: 0.25 µmol/min/mg (mutant enzyme T348Y, in the absence of Ca2+); 0.8 µmol/min/mg (mutant enzyme T348D, in the absence of Ca2+); 1.6 µmol/min/mg (mutant enzyme T348D, in the presence of 4 mM Ca2+); 1.98 µmol/min/mg (wild type enzyme, in the absence of Ca2+); 3.05 µmol/min/mg (mutant enzyme T348S, in the absence of Ca2+); 7.4 µmol/min/mg (mutant enzyme T348Y, in the presence of 4 mM Ca2+); 14.67 µmol/min/mg (wild type enzyme, in the presence of 4 mM Ca2+); 31.54 µmol/min/mg (mutant enzyme T348S, in the presence of 4 mM Ca2+)
Localisation: membrane
Source tissue: brain
Variants: T348D (the mutation leads to a modification of the hydrolysis velocity, with no change in the affinity of the recombinant enzymes for the substrate L-Glu-2-naphthylamide, either in the absence or presence of Ca2+); T348S (mutant with increased activity, the mutation leads to a modification of the hydrolysis velocity, with no change in the affinity of the recombinant enzymes for the substrate L-Glu-2-naphthylamide, either in the absence or presence of Ca2+); T348Y (mutant with strongly reduced activity, the mutation leads to a modification of the hydrolysis velocity, with no change in the affinity of the recombinant enzymes for the substrate L-Glu-2-naphthylamide, either in the absence or presence of Ca2+)
Molecular weight: 140000 Da (minor immature form, SDS-PAGE); 160000 Da (major mature form, SDS-PAGE)
Cloning: wild type and mutant enzymes are expressed in CHO-K1 cells
Purification: Talon Co2+ column chromatography
Names used: aminopeptidase A; APA

de Mota, N.; Iturrioz, X.; Claperon, C.; Bodineau, L.; Fassot, C.; Roques, B.P.; Palkovits, M.; Llorens-Cortes, C. Human brain aminopeptidase A: biochemical properties and distribution in brain nuclei (2008), J. Neurochem., 106, 416-428.
Organisms: Homo sapiens, Mus musculus
Substrates and products: angiotensin II + H2O -> L-aspartic acid + angiotensin III [Mus musculus, Homo sapiens]; L-Glu-2-naphthylamide + H2O -> L-Glu + 2-naphthylamine [Mus musculus, Homo sapiens]
Metals and ions: Ca2+ (maximal activation at 4 mM Ca2+) [Mus musculus, Homo sapiens]
Inhibitors (-): (S)-3-amino-4-mercapto-butylsulfonic acid (specific and selective aminopeptidase A inhibitor) [Homo sapiens]; (S)-3-amino-4-mercapto-butylsulfonic acid (specific and selective APA inhibitor) [Mus musculus]; 2-amino-4-methylsulfonyl butane thiol (weak inhibitor of aminopeptidase A) [Homo sapiens]; 2-amino-4-methylsulfonyl butane thiol (weak inhibitor of APA) [Mus musculus]; bestatin [Homo sapiens, Mus musculus]; captopril [Homo sapiens, Mus musculus]; L-glutamate phosphinic acid [Homo sapiens, Mus musculus]; methionine thiol [Homo sapiens, Mus musculus]
Source tissue: brain [Mus musculus, Homo sapiens]; choroid plexus [Homo sapiens]; hypothalamus (highest activity) [Homo sapiens]; medulla oblongata (dorsomedial part, highest activity) [Homo sapiens]; nucleus accumbens (highest activity) [Homo sapiens]; olfactory bulb (highest activity) [Homo sapiens]; paraventricular nucleus (highest activity) [Homo sapiens]; pineal gland [Homo sapiens]; prefrontal cortex (highest activity) [Homo sapiens]; spinal cord [Homo sapiens]; supraoptic nucleus (highest activity) [Homo sapiens]
Names used: aminopeptidase A [Mus musculus, Homo sapiens]; APA [Mus musculus, Homo sapiens]

Ogawa, Y.; Kanai-Azuma, M.; Akimoto, Y.; Kawakami, H.; Yanoshita, R. Exosome-like vesicles in Gloydius blomhoffii blomhoffii venom (2008), Toxicon, 51, 984-993.
Organisms: Gloydius blomhoffii
Protein: subspecies Gloydius blomhoffii blomhoffii
Substrates and products: L-Glu-7-amido-4-methylcoumarin + H2O -> L-Glu + 7-amino-4-methylcoumarin
Localisation: vesicle (exosome-like vesicle)
Source tissue: venom
Molecular weight: 170000 Da (gel filtration)
Names used: aminopeptidase A; APA

Kim, D.; San, B.; Moh, S.; Park, H.; Kim, D.; Lee, S.; Kim, K. Structural basis for the substrate specificity of PepA from Streptococcus pneumoniae, a dodecameric tetrahedral protease (2010), Biochem. Biophys. Res. Commun., 391, 431-436.
Organisms: Streptococcus pneumoniae
Protein: A0A0H2ZP50
Substrates and products: Glu-4-nitroanilide + H2O -> Glu + 4-nitroaniline
Metals and ions: Zn2+
Subunits: dodecamer (gel filtration)
Crystal structure: PEG 8000
Cloning: His-tagged protein expressed in Escherichia coli BL21(DE3)
Purification: immobilized metal ion affinity chromatography, after tag removal anion exchange chromatography
Names used: glutamyl aminopeptidase (M42 family); PepA

Asano, M.; Nakamura, N.; Kawai, M.; Miwa, T.; Nio, N. Purification and characterization of an N-terminal acidic amino acid-specific aminopeptidase from soybean cotyledons (Glycine max) (2010), Biosci. Biotechnol. Biochem., 74, 113-118.
Organisms: Glycine max
Protein: Merril cv. Kegon
Substrates and products: Asp-4-nitroanilide + H2O -> Asp + 4-nitroaniline; Glu-4-nitroanilide + H2O -> Glu + 4-nitroaniline; Glu-Glu + H2O -> 2 Glu (many Glu-Xxx and Asp-Xxx dipeptides are substrates)
Inhibitors (-): DTT (32% activity at 0.1 mM); EDTA (83.5% activity at 5 mM); o-phenanthroline (47.1% activity at 2 mM); Zn2+ (68.3% activity at 0.4 mM)
Specific activity: 66.3 µmol/min/mg (substrate Glu-Glu, pH 7.2, 37°C); 132 µmol/min/mg (substrate Asp-4-nitroanilide, pH 7.2, 37°C); 319 µmol/min/mg (substrate Glu-4-nitroanilide, pH 7.2, 37°C)
Source tissue: cotyledon
Subunits: multimer (x * 56000, SDS-PAGE)
Molecular weight: 56000 Da (x * 56000, SDS-PAGE); 510000 Da (gel filtration)
pH range: 7-9 (more than 80% activity at 30°C)
Temperature optimum: 45 °C (pH 6.0)
Thermal stability: 50 °C (stable for 80 min at pH 6.0)
Purification: ammonium sulfate precipitation, anion exchange chromatography, hydrophobic interaction chromatography, gel filtration
Names used: N-terminal acidic amino acid-specific aminopeptidase

Blanco, L.; Sanz, B.; Perez, I.; Sanchez, C.E.; Candenas, M.L.; Pinto, F.M.; Gil, J.; Casis, L.; Lopez, J.I.; Larrinaga, G. Altered glutamyl-aminopeptidase activity and expression in renal neoplasms (2014), BMC Cancer, 14, 386.
Organisms: Homo sapiens
Source tissue: kidney
Application: medicine (glutamyl-aminopeptidase spectrofluorometric activity and immunohistochemical expression in clear-cell, papillary and chromophobe renal cell carcinomas, and in renal oncocytoma. Glutamyl-aminopeptidase activity in both the membrane-bound and soluble fractions is sharply decreased and its immunohistochemical expression shows mild staining in the four histological types of renal tumours. Soluble and membrane-bound glutamyl-aminopeptidase activities correlate with tumour grade and size in clear cell renal cell carcinoma)

Ramírez-Expósito, M.J.; Mayas-Torres, M.D.; Carrera-González, M.P.;, Jiménez-Pulido S.B.; Illán-Cabeza, N.A.; Sánchez-Sánchez, P.;, Hueso-Ureña, F.;, Martínez-Martos, J.M.; Moreno-Carretero, M.N. Silver(I)/6-hydroxyiminolumazine compounds differently modify renin-angiotensin system-regulating aminopeptidases A and N in human neuroblastoma and glioma cells (2014), J. Inorg. Biochem., 138, 56-63.
Organisms: Homo sapiens
Inhibitors (-): [Ag2(E-6-(hydroxyimino)ethyl-1,3,7-trimethyl-pteridine-2,4(1H,3H)-dione)2(CF3SO3)2(EtOH)]n x nEtOH (compound shows cytotoxicity against both U373-MG abd NB-69 cell lines. NB-69 cells need higher concentrations of silver complexes than U373-MG cells to obtain a 50% growth inhibition. All compounds tested show apoptotic effects, with U373-MG cells being more susceptible. The silver complexes tested also show a dose-dependent inhibitory effect on aminopeptidase A activity in NB-69 and U373-MG cells, although U373-MG cells are more sensitive); [Ag2(E-6-(hydroxyimino)ethyl-1,3,7-trimethyl-pteridine-2,4(1H,3H)-dione)2(ClO4)2]n (compound shows cytotoxicity against both U373-MG abd NB-69 cell lines. NB-69 cells need higher concentrations of silver complexes than U373-MG cells to obtain a 50% growth inhibition. All compounds tested show apoptotic effects, with U373-MG cells being more susceptible. The silver complexes tested also show a dose-dependent inhibitory effect on aminopeptidase A activity in NB-69 and U373-MG cells, although U373-MG cells are more sensitive); [Ag2(E-6-(hydroxyimino)ethyl-1,3,7-trimethyl-pteridine-2,4(1H,3H)-dione)2(NO3)2]n (compound shows cytotoxicity against both U373-MG abd NB-69 cell lines. NB-69 cells need higher concentrations of silver complexes than U373-MG cells to obtain a 50% growth inhibition. All compounds tested show apoptotic effects, with U373-MG cells being more susceptible. The silver complexes tested also show a dose-dependent inhibitory effect on aminopeptidase A activity in NB-69 and U373-MG cells, although U373-MG cells are more sensitive)
Source tissue: NB-69 cell (silver compounds tested show cytotoxicity against both U373-MG abd NB-69 cell lines. NB-69 cells need higher concentrations of silver complexes than U373-MG cells to obtain a 50% growth inhibition. The silver complexes tested also show a dose-dependent inhibitory effect on aminopeptidase A activity in NB-69 and U373-MG cells, although U373-MG cells are more sensitive); U-373MG cell (silver compounds tested show cytotoxicity against both U373-MG abd NB-69 cell lines. All compounds tested show apoptotic effects, with U373-MG cells being more susceptible. The silver complexes tested also show a dose-dependent inhibitory effect on aminopeptidase A activity in NB-69 and U373-MG cells, although U373-MG cells are more sensitive)
Names used: aminopeptidase A

Robinson, M.; Buchtmann, K.; Jenkins, C.; Tacchi, J.; Raymond, B.; To, J.; Chowdhury, P.; Woolley, L.; Labbate, M.; Turnbull, L.; Whitchurch, C.; Padula, M.; Djordjevic, S. MHJ-0125 is an M42 glutamyl aminopeptidase that moonlights as a multifunctional adhesin on the surface of Mycoplasma hyopneumoniae (2013), Open Biology, 3, 130017.
Organisms: Mycoplasma hyopneumoniae, Mycoplasma hyopneumoniae ATCC 25934
Protein: Q4AAK4 [Mycoplasma hyopneumoniae, Mycoplasma hyopneumoniae ATCC 25934]
Substrates and products: L-Ala-4-methylcoumaryl-7-amide + H2O -> L-Ala + 7-amino-4-methylcoumarin (about 50% of the activity with L-Glu-4-methylcoumaryl-7-amide) [Mycoplasma hyopneumoniae, Mycoplasma hyopneumoniae ATCC 25934]; L-Glu-4-methylcoumaryl-7-amide + H2O -> L-Glu + 7-amino-4-methylcoumarin [Mycoplasma hyopneumoniae, Mycoplasma hyopneumoniae ATCC 25934]; L-Leu-4-methylcoumaryl-7-amide + H2O -> L-Leu + 7-amino-4-methylcoumarin (product: about 20% of the activity with L-Glu-4-methylcoumaryl-7-amide) [Mycoplasma hyopneumoniae, Mycoplasma hyopneumoniae ATCC 25934]
Metals and ions: Co2+ (5 mM, 52% activation) [Mycoplasma hyopneumoniae]
Inhibitors (-): bestatin (1 mM, 13% residual activity) [Mycoplasma hyopneumoniae]; Cu2+ (5 mM, 3.5% residual activiy) [Mycoplasma hyopneumoniae]; EDTA (10 mM, 3.7% residual activiy) [Mycoplasma hyopneumoniae]; Mn2+ (5 mM, 15% residual activiy) [Mycoplasma hyopneumoniae]
Function: physiological function (enzyme acts as a multifunctional adhesin, binding to both heparin and plasminogen. It binds plasminogen and facilitates its activation by tissue plasminogen activator. Plasmin cleaves host extracellular matrix proteins and activates matrix metalloproteases, generating peptide substrates for the enzyme and a source of amino acids for growth of Mycoplasma hyopneumoniae) [Mycoplasma hyopneumoniae]
Localisation: cell surface (enzyme resides in the cytosol, but a subset of molecules are both bound to and secreted from the cell surface) [Mycoplasma hyopneumoniae]; cytosol (enzyme resides in the cytosol, but a subset of molecules are both bound to and secreted from the cell surface) [Mycoplasma hyopneumoniae]
Subunits: dodecamer (12 * 39200, calculated, 12 * 40000, SDS-PAGE) [Mycoplasma hyopneumoniae]
Molecular weight: 39200 Da (12 * 39200, calculated, 12 * 40000, SDS-PAGE) [Mycoplasma hyopneumoniae]; 40000 Da (12 * 39200, calculated, 12 * 40000, SDS-PAGE) [Mycoplasma hyopneumoniae]; 440000 Da (gel filtration) [Mycoplasma hyopneumoniae]; 600000 Da (PAGE) [Mycoplasma hyopneumoniae]
pH optimum: 7.5 [Mycoplasma hyopneumoniae]
pI: 6.2 (calculated) [Mycoplasma hyopneumoniae]
Names used: MHJ_0125 [Mycoplasma hyopneumoniae]

Montoro-Molina, S.; Quesada, A.; Zafra-Ruiz, P.V.; OValle, F.; Vargas, F.; Del Carmen de Gracia, M.; Osuna, A.; Wangensteen, R. Immunological detection of glutamyl aminopeptidase in urine samples from cisplatin treated rats (2015), Proteomics Clin. Appl., 9, 630-635.
Organisms: Rattus norvegicus
Source tissue: urine (urinary excretion of glutamyl aminopeptidase is increased in cisplatin-treated rats. Enzyme can be detected in urine samples with immunological methods, its excretion correlates with the extent of renal dysfunction in cisplatin-treated rats)
Application: medicine (urinary excretion of glutamyl aminopeptidase is increased in cisplatin-treated rats. Enzyme can be detected in urine samples with immunological methods, its excretion correlates with the extent of renal dysfunction in cisplatin-treated rats)

Tamura, N.; Lottspeich, F.; Baumeister, W.; Tamura, T. The role of tricorn protease and its aminopeptidase-interacting factors in cellular protein degradation (1998), Cell, 95, 637-648 .
Organisms: Thermoplasma acidophilum
Protein: trf3 (O93655)
Substrates and products: Gly-7-amido-4-methylcoumarin + H2O -> Gly + 7-amino-4-methylcoumarin; L-Ala-7-amido-4-methylcoumarin + H2O -> L-Ala + 7-amino-4-methylcoumarin; L-Arg-7-amido-4-methylcoumarin + H2O -> L-Arg + 7-amino-4-methylcoumarin; L-Glu-7-amido-4-methylcoumarin + H2O -> L-Glu + 7-amino-4-methylcoumarin; L-Leu-7-amido-4-methylcoumarin + H2O -> L-Leu + 7-amino-4-methylcoumarin; L-Phe-7-amido-4-methylcoumarin + H2O -> L-Phe + 7-amino-4-methylcoumarin; L-Pro-7-amido-4-methylcoumarin + H2O -> L-Pro + 7-amino-4-methylcoumarin; L-Tyr-7-amido-4-methylcoumarin + H2O -> L-Tyr + 7-amino-4-methylcoumarin; L-Val-7-amido-4-methylcoumarin + H2O -> L-Val + 7-amino-4-methylcoumarin
Specific activity: 0.6 µmol/min/mg (substrate: L-Arg-7-amido-4-methylcoumarin, pH 8.0, 60°C); 0.7 µmol/min/mg (substrate: L-Tyr-7-amido-4-methylcoumarin, pH 8.0, 60°C); 0.8 µmol/min/mg (substrate: L-Phe-7-amido-4-methylcoumarin, pH 8.0, 60°C); 1 µmol/min/mg (substrate: L-Val-7-amido-4-methylcoumarin, pH 8.0, 60°C); 1.1 µmol/min/mg (substrate: Gly-7-amido-4-methylcoumarin, pH 8.0, 60°C); 3 µmol/min/mg (substrate: L-Pro-7-amido-4-methylcoumarin, pH 8.0, 60°C); 15 µmol/min/mg (substrate: L-Ala-7-amido-4-methylcoumarin, pH 8.0, 60°C); 34.7 µmol/min/mg (substrate: L-Leu-7-amido-4-methylcoumarin, pH 8.0, 60°C); 72.4 µmol/min/mg (substrate: L-Glu-7-amido-4-methylcoumarin, pH 8.0, 60°C)
Function: metabolism (Tricorn, and its interacting factors, F1, F2, and F3 convert proteins efficiently into amino acids. It is quite likely that Tricorn also acts in vivo downstream of the proteasome and, in cooperation with its interacting factors, completes protein catabolic pathways)
Names used: tricorn protease-interacting factor F3

Kyrieleis, O.; Goettig, P.; Kiefersauer, R.; Huber, R.; Brandstetter, H. Crystal structures of the tricorn interacting factor F3 from Thermoplasma acidophilum, a zinc aminopeptidase in three different conformations (2005), J. Mol. Biol., 349, 787-800 .
Organisms: Thermoplasma acidophilum
Protein: trf3 (O93655)
Crystal structure: hexagonal crystals of F3 are grown from 0.1 M Tris-HCl (pH 8.5), 18% (w/w) PEG 2000 and 0.2 M Li2SO4 at 18°C using the sitting-drop, vapor-diffusion technique. Crystal structure of the tricorn interacting factor F3 in free form and in three different conformations, depending on the crystal form in which they are crystallized, give insights into the molecular dynamics of F3 relating to substrate binding and mechanistic aspects of substrate processing. The structure adumbrates how F3 might assemble with the tricorn protease and how the substrate transfer from the tricorn protease to F3 might proceed
Cloning: expression in Escherichia coli BL21(DE3)
Names used: tricorn interacting factor F3; tricorn protease-interacting factor F3

Morais, R.L.; Hilzendeger, A.M.; Visniauskas, B.; Todiras, M.; Alenina, N.; Mori, M.A.; Araujo, R.C.; Nakaie, C.R.; Chagas, J.R.; Carmona, A.K.; Bader, M.; Pesquero, J.B. High aminopeptidase A activity contributes to blood pressure control in ob/ob mice by AT2 receptor-dependent mechanism (2017), Am. J. Physiol. Heart Circ. Physiol., 312, H437-H445 .
Organisms: Mus musculus, Mus musculus C57BL/6
Protein: Enpep (P16406) [Mus musculus, Mus musculus C57BL/6]
Natural substrates and products: angiotensin II + H2O -> angiotensin III + L-Asp [Mus musculus, Mus musculus C57BL/6]
Substrates and products: L-glutamyl beta-naphthylamide + H2O -> L-Glu + beta-naphthylamine [Mus musculus, Mus musculus C57BL/6]
Inhibitors (-): no enzyme inhibition by leptin, but reduction of enzyme level in blood, although not in kidney [Mus musculus]
Function: malfunction (higher APA activity is observed in the kidney and lower activity in lung of ob/ob mice. High aminopeptidase A (APA) activity contributes to blood pressure control in ob/ob mice through an AT2 receptor-dependent mechanism) [Mus musculus]; physiological function (aminopeptidase A enzyme metabolizes angiotensin (ANG) II into ANG III, a peptide associated with intrarenal angiotensin type 2 (AT2) receptor activation and induction of natriuresis. Role of AT2 receptor and APA as active mechanisms regulating blood pressure in ob/ob mice, overview) [Mus musculus]
Expression: down-regulated (long-term leptin treatment reduces APA activity in the blood but not in kidney, but incubation of ob/+ and ob/ob mice with leptin does not change APA activity) [Mus musculus]
Source tissue: blood [Mus musculus]; heart (low enzyme level) [Mus musculus]; kidney (high enzyme level) [Mus musculus]; liver (moderate enzyme level) [Mus musculus]; lung (moderate enzyme level) [Mus musculus]; quantitative real-time PCR enzyme expression analysis [Mus musculus]; skeletal muscle (low enzyme level) [Mus musculus]; white adipose tissue (low enzyme level) [Mus musculus]
pH optimum: 7.4 (assay at) [Mus musculus]
Temperature optimum: 37 °C (assay at) [Mus musculus]
Cloning: gene Enpep, quantitative real-time PCR enzyme expression analysis [Mus musculus]
Names used: aminopeptidase A [Mus musculus]; APA [Mus musculus]

Blanco, L.; Sanz, B.; Perez, I.; Sanchez, C.E.; Candenas, M.L.; Pinto, F.M.; Gil, J.; Casis, L.; Lopez, J.I.; Larrinaga, G. Altered glutamyl-aminopeptidase activity and expression in renal neoplasms (2014), BMC Cancer, 14, 386-394 .
Organisms: Homo sapiens
Protein: ENPEP (Q07075)
Substrates and products: L-Glu-beta-naphthylamide + H2O -> L-Glu + beta-naphthylamine
Metals and ions: Zn2+ (a zinc metallopeptidase)
Function: physiological function (glutamyl-aminopeptidase (GAP) is a zinc metallopeptidase with angiotensinase activity highly expressed in kidney tissues, its expression and activity are associated with tumour development, role for GAP in the neoplastic development of renal tumours. Patient survival curves according to the membrane-bound and soluble glutamyl-aminopeptidase activity levels, overview)
Localisation: membrane (membrane-bound); soluble
Source tissue: kidney; immunohistochemic analysis and quantitative RT-PCR for detecting ENPEP mRNA in healthy and cancer cells, enzyme expression in the cancer cells is reduced compared to healthy cells; renal neoplasmic cell (GAP activity in both the membrane-bound and soluble fractions is sharply decreased and its immunohistochemical expression shows mild staining in the histological types of renal tumours: clear-cell (CCRCC), papillary (PRCC) and chromophobe (ChRCC) renal cell carcinomas); renal oncocytoma cell (GAP activity in both the membrane-bound and soluble fractions is sharply decreased and its immunohistochemical expression shows mild staining)
pH optimum: 7.4 (assay at)
Temperature optimum: 37 °C (assay at)
Cloning: gene ENPEP, quantitative RT-PCR enzyme expression analysis
Names used: ENPEP; GAP; glutamyl-aminopeptidase

Wangensteen, R.; Segarra, A.B.; Ramirez-Sanchez, M.; Gasparo, M.D.; Dominguez, G.; Banegas, I.; Vargas, F.; Vives, F.; Prieto, I. Influence of thyroid disorders on the kidney expression and plasma activity of aminopeptidase A (2015), Endocr. Regul., 49, 68-72 .
Organisms: Rattus norvegicus, Rattus norvegicus Wistar
Protein: Anpep (P15684) [Rattus norvegicus, Rattus norvegicus Wistar]
Natural substrates and products: angiotensin II + H2O -> angiotensin III + L-Asp [Rattus norvegicus, Rattus norvegicus Wistar]
Function: malfunction (influence of thyroid disorders on the kidney expression and plasma activity of aminopeptidase A. In plasma, hyperthyroid rats demonstrate slight but significantly lower levels of AP A than euthyroid (control) rats) [Rattus norvegicus]; metabolism (thyroid disorders affect blood pressure and renal function through changes in the components of the local renin-angiotensin system such as aminopeptidase A (AP A or GluAP), which metabolizes angiotensin II (Ang II) to angiotensin III (Ang III), consequently regulating their functions) [Rattus norvegicus]
Source tissue: blood plasma (while hyperthyroid rats exhibit lower levels of plasma AP A activity than controls, the kidney of hyperthyroid animals expresses significantly higher AP A than controls and hypothyroid animals. A discrepancy between the high expression of AP A in kidney of hyperthyroid rats and the low activity of AP A measured in plasma and kidney of hyperthyroid animals is found. The posttranslational influence of environmental biochemical factors may be in part responsible for that divergence) [Rattus norvegicus]; kidney [Rattus norvegicus]
Names used: aminopeptidase A [Rattus norvegicus]; AP A [Rattus norvegicus]